Relations of Homo sapiens IMPG2 in Comparative Toxicogenomics Database, through Pathway Commons

IMPG2 is affected by (-)-epigallocatechin 3-gallate [PMID 22079256]; MeIQx [PMID 20816883]; O-methyleugenol [PMID 32234424]; aflatoxin B1 [PMID 27153756]; aristolochic acid A [PMID 33212167]; dioxygen [PMID 26516004]; potassium chromate [PMID 22079256]; silicon dioxide [PMID 25895662]; valproic acid [PMID 29154799].